Organisms with evidence: Populus trichocarpa, Solanum tuberosum
Source: PlantCyc 17.0

Reactions in order:
1. an electron-transfer quinone + L-proline [in] => an electron-transfer quinol + H+ [in] + (S)-1-pyrroline-5-carboxylate [in] (EC 1.5.5.2)
   enzyme: proline dehydrogenase [Arabidopsis thaliana], encoded by AT3G30775; evidence: PMID 8776899. Note: The gene expression was repressed under dehydrated conditions, whereas induced after the plant was rehydrated.
   enzyme: proline dehydrogenase [Arabidopsis thaliana], encoded by AT5G38710; evidence: PMID 20403182. Note: Arabidopsis has two functional genes encoding proline dehydrogenase - POX1 and POX2. The two proteins have non-redundant, although partially overlapping physiological functions. Proline dehydrogenase 1 appears to be the dominant isoform under most conditions and in most tissues, while proline dehydrogenase 2 is specifically upregulated during salt stress (when POX1 is repressed). proline dehydrogenase 2 is expressed in the vascular tissue and in the abscission zone of petals, sepals, stamina, pistils and siliques. It is Down-regulated by high succrose and up-regulated by L-proline and drought. When expressed in yeast the protein rescued the Pro metabolism defect of a Δput1 mutant strain.
2. H+ + H2O + (S)-1-pyrroline-5-carboxylate <=> L-glutamate 5-semialdehyde (spontaneous)
3. L-glutamate 5-semialdehyde + H2O + NAD+ => L-glutamate + NADH + 2 H+ (EC 1.2.1.88)
   enzyme: 1-pyrroline-5-carboxylate dehydrogenase [Arabidopsis thaliana], encoded by AT5G62530; located in mitochondrion; evidence: PMID 11532180, 15548746

Genes (3): AT3G30775, AT5G38710, AT5G62530

Pathway name: L-proline degradation I

Identifier: PROUT-PWY
Pathway class: L-proline Degradation
Expected taxonomic range: Eukaryota; Bacteria; Archaea
References: PMID 17204075, 8776899, 12223682

Summary:
Like in other organisms, proline degradation in plants is catalyzed by sequential actions of two enzymes, proline dehydrogenase and 1-pyrroline-5-carboxylate dehydrogenase. The cofactor of the former is unknown, whereas 1-pyrroline-5-carboxylate dehydrogenase uses both NAD+ and NADP+ as a cofactor, with a preference for NAD+. Both enzymes are localized in the mitochondria [PMID 12223682].
